Organism: Bacillus cereus (strain 03BB102)

Member: tRNA (guanine-N(7)-)-methyltransferase, gene trmB (BCA_4821), UniProt C1EVW6, EC 2.1.1.33
  guanosine(46) in tRNA + S-adenosyl-L-methionine = N(7)-methylguanosine(46) in tRNA + S-adenosyl-L-homocysteine [RHEA:42708]
  Function: Catalyzes the formation of N(7)-methylguanine at position 46 (m7G46) in tRNA.
  Evidence for the pathway: by sequence model

Pathway: N(7)-methylguanine-tRNA biosynthesis (trna modification) in Bacillus cereus (strain 03BB102).
